Pathway: Glucocorticoid receptor Signaling
Organism: Homo sapiens
SIGNOR pathway: SIGNOR-GCRView

Glucocorticoids are steroid hormones involved in various metabolic and homeostatic functions. They are synthesized by the adrenal cortex and their physiological and pharmacological actions are mediated through binding with the glucocorticoid receptor (GR). The glucocorticoid receptor, also known as NR3C1, translocates in the nucleus and modulates, positively or negatively, the transcription of thousands of genes by direct binding to DNA response elements and/or by physically associating with other transcription factors.

Causal relations, from stimulus to outcome:
1. NR3C1 (Glucocorticoid receptor) increases the expression of HNF4A by transcriptional regulation.
  Evidence (PMID 17978169; Homo sapiens): Electrophoretic mobility shift, chromatin immunoprecipitation (ChIP), and streptavidin DNA binding assays revealed that DEX increased binding of HNF4alpha to the HNF4-RE and that an interaction of GR and HNF4alpha occurred at this site.
2. NR3C1 up-regulates CAV1 by binding.
  Evidence (PMID 23339905; Homo sapiens): He mGR appears to reside in caveolae and its association with caveolin-1 (Cav-1) was clearly detected in two of the four cell lines investigated using double recognition proximity ligation assay.
3. NR3C1 increases the expression of NCOA1 by transcriptional regulation.
  Evidence (PMID 9590696; Homo sapiens): Transactivation of these templates depends on the association of the GR with co-activators such as SRC-1/NcoA1, GRIP-1/TIF-2/NcoA2 and p300/CBP.
4. NR3C1 up-regulates LCK by binding.
  Evidence (PMID 16888650; Homo sapiens): The present study shows that the GC receptor is part of a TCR-linked multiprotein complex containing heat-shock protein (HSP)90, LCK and FYN, which is essential for TCR-dependent LCK/FYN activation.
5. NR3C1 down-regulates the activity of MAPK14 (indirect).
  Evidence (PMID 11742987; Mus musculus): The MAP kinase p38 is also a target for negative regulation by glucocorticoids
6. NR3C1 down-regulates the activity of MAPK1 (indirect).
  Evidence (PMID 11742987; Mus musculus, NIH-3T3 cell): Glucocorticoids inhibit MAP kinase via increased expression and decreased degradation of MKP-1 Both induction of MKP-1 expression and inhibition of its degradation are necessary for glucocorticoid-mediated inhibition of Erk-1/2 activation. In NIH-3T3 fibroblasts, although glucocorticoids up-regulate the MKP-1 level, they do not attenuate the proteasomal degradation of this protein and consequently they are unable to inhibit Erk-1/2 activity.
7. NR3C1 down-regulates the activity of MAPK3 (indirect).
  Evidence (PMID 11742987; Mus musculus, NIH-3T3 cell): Both induction of MKP-1 expression and inhibition of its degradation are necessary for glucocorticoid-mediated inhibition of Erk-1/2 activation.
8. NR3C1 represses the expression of JUN by transcriptional regulation.
  Evidence (PMID 8639160; Homo sapiens): We have described how the receptor uses several means to achieve repression of the genes regulated by AP-1 and NF-KB proteins
9. NR3C1 represses the expression of NFKB1 by transcriptional regulation.
  Evidence (PMID 8639160; Homo sapiens): We have described how the receptor uses several means to achieve repression of the genes regulated by AP-1 and NF-KB proteins
10. NR3C1 down-regulates the activity of MAPK8 (indirect).
  Evidence (PMID 11742987; Mus musculus): GR-mediated inhibition of c-Jun N-terminal kinase (JNK) activity
11. LCK (Tyrosine-protein kinase Lck) up-regulates MAPK3 by phosphorylation at Tyr204 (HTGFLTEyVATRWYR).
  Evidence (PMID 17998336; Homo sapiens): The sh3 domain of lck modulates t-cell receptor-dependent activation of extracellular signal-regulated kinase through activation of raf-1.
12. LCK up-regulates the activity of MAPK14 by phosphorylation at Tyr323 (DEPVADPyDQSFESR).
  Evidence (PMID 15735648; Mus musculus, T-lymphocyte): Lck, Fyn, and Zap70 activate p38 even in the absence of Tyr182 phosphorylation.p38 is a substrate for Fyn, Lck and Zap70.Thus, T cell Src family kinases and Zap70 activate p38 by phosphorylating Tyr323.
13. LCK up-regulates MAPK1 (indirect).
  Evidence (PMID 17998336; Homo sapiens): The sh3 domain of lck modulates t-cell receptor-dependent activation of extracellular signal-regulated kinase through activation of raf-1.
14. LCK up-regulates the activity of LCK by phosphorylation at Tyr394 (RLIEDNEyTAREGAK).
  Evidence (PMID 2250907; Homo sapiens): They also demonstrate that replacement of the major site of autophosphorylation of p56lck (tyrosine 394) by a phenylalanine residue abolishes the ability to activate p56lck by CD4 cross-linking, implying that this residue is critical for the positive regulation of the Lck tyrosine kinase activity by CD4.
15. MAPK3 (Mitogen-activated protein kinase 3) down-regulates NR3C1 by phosphorylation at Ser226 (IDENCLLsPLAGEDD).
  Evidence (PMID 9199329; in vitro): Cyclin-dependent kinase (CDK) and mitogen-activated protein kinase (MAPK) phosphorylate the rat glucocorticoid receptor in vitro at distinct sites that together correspond to the major phosphorylated receptor residues observed in vivo; MAPK phosphorylates receptor residues threonine 171 and serine 246, whereas multiple CDK complexes modify serines 224 and 232. MAPKs and CDKs exert opposite effects on receptor transcriptional enhancement. From our results, we speculate that activators of the MAPK pathway, such as growth factors, insulin, and certain oncoproteins, or inhibitors of CDK function, such as tumor growth factor beta (TGF_), p21, and p27, might attenuate receptor-induced transcrip- tional responses. In contrast, negative regulators of MAPK, such as pKA, as well as activators of CDK, such as the cyclins or CAKs, should potentiate receptor action.
16. MAPK3 up-regulates JUN by phosphorylation at Ser73 (VGLLKLAsPELERLI), Ser63 (KNSDLLTsPDVGLLK).
  Evidence (PMID 12169099; Homo sapiens): Up-regulation of c-jun mrna in cardiac myocytes requires the extracellular signal-regulated kinase cascade, but c-jun n-terminal kinases are required for efficient up-regulation of c-jun protein.
17. MAPK3 up-regulates NCOA1 by phosphorylation at Thr1179 (NYGTNPGtPPASTSP), Ser1185 (GTPPASTsPFSQLAA).
  Evidence (PMID 12163482; Homo sapiens): Mapk also directly phosphorylates src-1 at thr1179 and ser1185. Phosphorylation of src-1 by mitogen-activated protein kinase (mapk) is required for optimal progesterone receptor-dependent transcription and for functional cooperation with camp response element-binding protein-binding protein
18. MAPK3 up-regulates the activity of MAPK3 by phosphorylation at Thr207 (FLTEYVAtRWYRAPE), Tyr204 (HTGFLTEyVATRWYR), Thr202 (HDHTGFLtEYVATRW).
  Evidence (PMID 19060905; Homo sapiens, heart): Here we show that autophosphorylation of erk1/2 on thr188 directs erk1/2 to phosphorylate nuclear targets known to cause cardiac hypertrophy.
  Evidence (PMID 1712480): Microtubule-associated protein 2 kinases, ERK1 and ERK2, undergo autophosphorylation on both tyrosine and threonine residues: implications for their mechanism of activation. 
19. MAPK3 up-regulates the activity of LCK by phosphorylation at Ser59 (EGSNPPAsPLQDNLV).
  Evidence (PMID 8618896; Homo sapiens, HeLa cell): Phosphorylation at Ser-59 (or alternatively, its mutation to Glu) reverses the inhibition and allows interaction of the p56lck SH2 domain with p62. phosphotyrosine-independent binding of p62 to the p56lck SH2 domain appears to provide an alternative pathway for p56lck signaling that is regulated by Ser-59 phosphorylation.
20. MAPK3 down-regulates the activity of HNF4A by phosphorylation.
  Evidence (PMID 28196117; Homo sapiens): Activation of the ERK1/2 signalling pathway, inducing proliferation and survival, inhibits the expression of HNF4α. Here we have demonstrated that ERK1 is able to phosphorylate HNF4α at several serine and threonine residues.
21. MAPK1 (Mitogen-activated protein kinase 1) down-regulates the activity of NR3C1 by phosphorylation at Ser226 (IDENCLLsPLAGEDD).
  Evidence (PMID 9199329; in vitro): Cyclin-dependent kinase (CDK) and mitogen-activated protein kinase (MAPK) phosphorylate the rat glucocorticoid receptor in vitro at distinct sites that together correspond to the major phosphorylated receptor residues observed in vivo; MAPK phosphorylates receptor residues threonine 171 and serine 246, whereas multiple CDK complexes modify serines 224 and 232. MAPKs and CDKs exert opposite effects on receptor transcriptional enhancement. From our results, we speculate that activators of the MAPK pathway, such as growth factors, insulin, and certain oncoproteins, or inhibitors of CDK function, such as tumor growth factor beta (TGF_), p21, and p27, might attenuate receptor-induced transcrip- tional responses. In contrast, negative regulators of MAPK, such as pKA, as well as activators of CDK, such as the cyclins or CAKs, should potentiate receptor action.
22. MAPK1 down-regulates MAPK14 (indirect).
  Evidence (PMID 18481201; Homo sapiens): In addition, immunoblot and immunostaining analysis revealed that phosphorylation of erk was increased by treatment with sb203580;whereas pd98059 increased the phosphorylation of p38, which implies a seesaw-like balance between erk and p38 phosphorylation.
  Evidence (PMID 11842088; Homo sapiens, macrophage): In addition, immunoblot and immunostaining analysis revealed that phosphorylation of erk was increased by treatment with sb203580;whereas pd98059 increased the phosphorylation of p38, which implies a seesaw-like balance between erk and p38 phosphorylation.
23. MAPK1 up-regulates the activity of MAPK1 by phosphorylation at Thr185 (HDHTGFLtEYVATRW), Tyr187 (HTGFLTEyVATRWYR).
  Evidence (PMID 1712480): Microtubule-associated protein 2 kinases, ERK1 and ERK2, undergo autophosphorylation on both tyrosine and threonine residues: implications for their mechanism of activation. 
24. MAPK1 up-regulates NCOA1 by phosphorylation at Ser395 (PSVNPSIsPAHGVAR), Ser1185 (GTPPASTsPFSQLAA), Thr1179 (NYGTNPGtPPASTSP).
  Evidence (PMID 10660621; Homo sapiens): Furthermore, erk-2 phosphorylated threonine 1179 and serine 1185 (and to a lesser extent, serine 395) in vitro, suggesting the importance of this pathway for src-1 regulation. Treatment of cells expressing src-1 with epidermal growth factor enhanced the ligand-dependent, progesterone receptor-mediated activation of a target reporter gene.
25. MAPK1 up-regulates the activity of JUN by phosphorylation.
  Evidence (PMID 23616010; Homo sapiens): Erk also undergoes rapid translocation into the nucleus, where it phosphorylates and activates a variety of transcription factor targets, including sp1, e2f, elk-1, and ap1.
26. MAPK1 up-regulates the activity of LCK by phosphorylation at Ser59 (EGSNPPAsPLQDNLV).
  Evidence (PMID 8618896; Homo sapiens, HeLa cell): Phosphorylation at Ser-59 (or alternatively, its mutation to Glu) reverses the inhibition and allows interaction of the p56lck SH2 domain with p62. phosphotyrosine-independent binding of p62 to the p56lck SH2 domain appears to provide an alternative pathway for p56lck signaling that is regulated by Ser-59 phosphorylation.
27. MAPK1 up-regulates the activity of GLI1 by phosphorylation at Ser116 (FINSRCTsPGGSYGH), Ser102 (LQTVIRTsPSSLVAF), Ser130 (HLSIGTMsPSLGFPA).
  Evidence (PMID 35831023; in vitro): We conclude that multisite phosphorylation of GLI1 by ERK2 or other MAP kinases weakens GLI1-SUFU binding, thereby facilitating GLI1 activation and contributing to both physiological and pathological crosstalk.
28. MAPK8 (Mitogen-activated protein kinase 8) down-regulates NR3C1 by phosphorylation at Ser226 (IDENCLLsPLAGEDD).
  Evidence (PMID 12351702; Homo sapiens): Taken together, these findings suggest that jnk-mediated phosphorylation of the gr-ser226 enhances gr nuclear export and may contribute to termination of gr-mediated transcription.
29. MAPK8 up-regulates the activity of JUN by phosphorylation at Ser73 (VGLLKLAsPELERLI), Ser63 (KNSDLLTsPDVGLLK).
  Evidence (PMID 8137421; Chlorocebus aethiops, COS-7 cell): JNK1 binds to the c-Jun transactivation domain and phosphorylates it on Ser-63 and Ser-73. The effect on AP-1 transcriptional activity results, in part, from enhanced phosphorylation of the c-Jun NH2-terminal activation domain.
  Evidence (PMID 8137421; Chlorocebus aethiops, COS cell): The jnk-mediated phosphorylation of both ser63 and ser73 within the transactivation domain of c-jun potentiates its transcriptional activity.
30. MAPK14 (Mitogen-activated protein kinase 14) up-regulates NR3C1 by phosphorylation at Ser211 (PGKETNEsPWRSDLL).
  Evidence (PMID 15817653; Homo sapiens): We found serine 211 of the human gr to be a substrate for p38 mapk both in vitro and intracellularly. Mutation of this site to alanine greatly diminished gr-driven gene transcription and apoptosis.
  Evidence (PMID 20660302; Mus musculus): We demonstrate here that AMPK differentially modulates glucocorticoid action by phosphorylating the human GR at serine 211 indirectly through the activation of p38 MAPK
31. MAPK14 destabilizes GLI1 by phosphorylation at Ser937 (FLGGSQVsPSRAKAP), Ser982 (VVGANRAsHRAAAPP), Ser941 (S-->A).
  Evidence (PMID 38307877; Homo sapiens, HEK-293T cell): Here, we show that SHH inactivates p38α (MAPK14) in a smoothened-dependent manner, conversely, p38α directly phosphorylates GLI1 on Ser937/Ser941 (human/mouse) to induce GLI1's proteasomal degradation and negates the transcription of SHH signaling.
32. GLI1 (Transcription activator GLI1) increases the expression of GLI1 by transcriptional regulation (indirect).
  Evidence (PMID 16571352; Mus musculus, MEF cell): Primary mouse embryonic fibroblasts responded to Shh stimulation with the induction of Hh target genes Gli1, Ptc1, and Hip1.These observations support the previously advanced notion of a functional redundancy or cooperativity between Gli2 and Gli1 in activation of target genes [18] and [43] and indicate a functional cooperation between Gli3 and Gli1.

Genes: CAV1, GLI1, HNF4A, JUN, LCK, MAPK1, MAPK14, MAPK3, MAPK8, NCOA1, NFKB1, NR3C1, SMO